Receptor: A0A171EBK7
Organism: Mus musculus

Ligands in cell-cell communication lists:
- H2-T23 (H-2 class I histocompatibility antigen, D-37 alpha chain): listed by OmniPath ligrecextra; PMID 35922511
- O19441: listed by OmniPath ligrecextra; PMID 35922511
- Q31093: listed by OmniPath ligrecextra; PMID 35922511
- Q4KN81: listed by OmniPath ligrecextra; PMID 35922511